Causal activity model. Organism: Mus musculus.

1. activity of Nup155 [mutant phenotype: PMID 31481660]
   is causally upstream of or within, positive effect (+) step 2 (protein localization to nucleus) [mutant phenotype: PMID 31481660]

2. protein localization to nucleus
   input: Pou5f1 [PMID 31481660]

3. activity of Nup155 [mutant phenotype: PMID 31481660]
   is causally upstream of or within, positive effect (+) step 4 (miRNA processing) [mutant phenotype: PMID 31481660]

4. miRNA processing
   input: Mir291a [PMID 31481660]

5. activity of Nup155 [mutant phenotype: PMID 31481660]
   is causally upstream of or within, positive effect (+) step 6 (miRNA processing) [mutant phenotype: PMID 31481660]

6. miRNA processing
   input: Mir291b [PMID 31481660]

7. activity of Nup155 [mutant phenotype: PMID 31481660]
   is causally upstream of or within, positive effect (+) step 8 (miRNA processing) [mutant phenotype: PMID 31481660]

8. miRNA processing
   input: Mir293 [PMID 31481660]

9. activity of Nup155 [mutant phenotype: PMID 31481660]
   is causally upstream of or within, positive effect (+) step 10 (miRNA processing) [mutant phenotype: PMID 31481660]

10. miRNA processing
   input: Mir294 [PMID 31481660]
Other statements:
- Nanog (located in nucleus) [direct assay: PMID 31481660]
- Pou5f1 (located in nucleus) [direct assay: PMID 31481660]
- Sox2 (located in nucleus) [direct assay: PMID 31481660]

Gene products: Mir291a, Mir291b, Mir293, Mir294, Nanog, Nup155, Pou5f1, Sox2

Model: Nup155 Pubmed: 31481660 Cailey
Authors want to connect decreases in miRNA production seen with Nup155 knock down with decreased protein levels of Oct4, Sox2, and Nanog seen with the sane Nup155 knock down. However, link is not established between these two lines of experiments